Organism: Homo sapiens
Source: CORUM
Purification: affinity technology
Reference: PMID 25795779

Subunits (2):
- HAS1 (hyaluronan synthase 1): Hyaluronan synthase 1
- HAS2 (hyaluronan synthase 2): Hyaluronan synthase 2

Complex: HAS1-HAS2 complex
Functions: hyaluronan synthase activity
